Organism: Aspergillus oryzae (strain ATCC 42149 / RIB 40) (Yellow koji mold)

Member: 2,3-dihydroxybenzoate decarboxylase, gene AO090005000447, UniProt P80402, EC 4.1.1.46
  2,3-dihydroxybenzoate + H(+) = catechol + CO2 [RHEA:21492]
  Function: Has an absolute substrate specificity for 2,3-DHBA.

Pathway: benzoate degradation via hydroxylation (aromatic compound metabolism) in Aspergillus oryzae (strain ATCC 42149 / RIB 40) (Yellow koji mold).
